PARD3-PARD6A-PLCB1 complex
Homo sapiens, CORUM

The results suggest that the interaction of PLC-beta with cell polarity Par proteins may serve as a nexus to transduce extracellular signals to transcriptional regulation through G-protein-mediated signaling pathway in cell polarity and cell asymmetric division.

Functions: regulation of DNA-templated transcription; axis specification; anisotropic cell growth; intracellular signaling cassette; regulation of RNA biosynthetic process
Cell line: HEK 293T cells
Purification: coimmunoprecipitation
Reference: PMID 15782111

Subunits (3):
- PARD3 (par-3 family cell polarity regulator): Partitioning defective 3 homolog
- PLCB1 (phospholipase C beta 1): 1-phosphatidylinositol 4,5-bisphosphate phosphodiesterase beta-1
- PARD6A (par-6 family cell polarity regulator alpha): Partitioning defective 6 homolog alpha
